Organism: Homo sapiens
EC: 2.4.1.80

Function:
Catalyzes the first glycosylation step in glycosphingolipid biosynthesis, the transfer of glucose to ceramide. May also serve as a "flippase".

Reactions catalysed:
Ceramide (d18:1/18:0) + Uridine diphosphate glucose => Glucosylceramide (d18:1/18:0) + Uridine 5'-diphosphate

Enzyme or complex: Ceramide glucosyltransferase (UGCG, UniProt Q16739)